Pathway: alkanesulfonate degradation
Organism: Bilophila wadsworthia

Class: Organosulfur degradation

Member: Alanine dehydrogenase, gene ald, UniProt Q9AIK2, EC 1.4.1.1
  L-alanine + NAD(+) + H2O => pyruvate + NH4(+) + NADH + H(+) [RHEA:18405] PMID:11041346
  Function: Involved in an anaerobic respiration pathway that converts the sulfonate taurine (2-aminoethanesulfonate) to ammonia, acetate and sulfide. Catalyzes the oxidative deamination of alanine which regenerates pyruvate, the amino group acceptor for the taurine--pyruvate aminotransferase enzyme, and liberates ammonia. Can also catalyze the reverse reaction in vitro. Cannot use NADP(H)(+) as a substrate. To a lesser extent, is also able to deaminate L-2-aminobutyrate in vitro, and in the amination reaction the enzyme can utilize oxaloacetate and 2-oxobutyrate in addition to pyruvate.
  Evidence for the pathway: curator inference (PMID:11041346)
Member: Taurine--pyruvate aminotransferase, gene tpa, UniProt Q9APM5, EC 2.6.1.77
  taurine + pyruvate => sulfoacetaldehyde + L-alanine [RHEA:10420] PMID:11082195
  hypotaurine + pyruvate = 2-sulfinoacetaldehyde + L-alanine [RHEA:58056] PMID:11082195
  3-oxopropanoate + L-alanine = beta-alanine + pyruvate [RHEA:14077] PMID:11082195
  Cofactors: pyridoxal 5'-phosphate
  Location: Cytoplasm
  Function: Involved in an anaerobic respiration pathway that converts the sulfonate taurine (2-aminoethanesulfonate) to ammonia, acetate and sulfide. Catalyzes the initial metabolic reaction of anaerobic taurine degradation, i.e. the transamination reaction between taurine and pyruvate leading to sulfoacetaldehyde and alanine. Is also able to transaminate hypotaurine (2-aminosulfinate), beta-alanine and with low activity cysteine and 3-aminopropanesulfonate in vitro. In addition to pyruvate, 2-oxobutyrate and oxaloacetate can also be used as amino group acceptors.
  Evidence for the pathway: experimental (PMID:11082195)
